Ganglioside GP1c(t18:0)
=======================

SwissLipids class SLM:000758564.
Synonyms: N-acetyl-alpha-neuraminosyl-(2->8)-N-acetyl-alpha-neuraminosyl-(2->3)-beta-D-galactosyl-(1->3)-N-acetyl-beta-D-galactosaminyl-(1->4)-[N-acetyl-alpha-neuraminosyl-(2->8)-N-acetyl-alpha-neuraminosyl-(2->8)-N-acetyl-alpha-neuraminosyl-(2->3)]-beta-D-galactosyl-(1->4)-beta-D-glucosyl-(1<->1')-ceramide(t18:0)(5-)
Parent class: Ganglioside GP1c
Formula: C100H161N7O64R
SMILES: [C@]1(O[C@]([C@@H]([C@H](C1)O)NC(C)=O)([C@@H]([C@H](O[C@]2(O[C@]([C@@H]([C@H](C2)O)NC(C)=O)([C@@H]([C@@H](CO)O)O)[H])C(=O)[O-])CO)O)[H])(O[C@H]3[C@H]([C@H](O[C@H]([C@@H]3O)O[C@@H]4[C@H]([C@H](O[C@@H]5[C@H](O[C@]6(O[C@]([C@@H]([C@H](C6)O)NC(C)=O)([C@@H]([C@H](O[C@]7(O[C@]([C@@H]([C@H](C7)O)NC(C)=O)([C@@H]([C@@H](CO)O[C@]8(O[C@]([C@@H]([C@H](C8)O)NC(C)=O)([C@@H]([C@@H](CO)O)O)[H])C(=O)[O-])O)[H])C(=O)[O-])CO)O)[H])C([O-])=O)[C@H]([C@H](O[C@@H]9[C@H](O[C@@H](OC[C@@H]([C@@H]([C@@H](CCCCCCCCCCCCCC)O)O)NC(=O)*)[C@@H]([C@H]9O)O)CO)O[C@@H]5CO)O)O[C@H](CO)[C@@H]4O)NC(C)=O)CO)O)C([O-])=O
ChEBI: CHEBI:141694
Lipid structures in the class: 85